Pathway figure: Possible model of TIPE2 inhibition of activation of TAK1 signaling
Paper: TIPE2 (Tumor Necrosis Factor α-induced Protein 8-like 2) Is a Novel Negative Regulator of TAK1 Signal. Michitaka Oho, et al. J Biol Chem. 2016 Oct 21;291(43):22650-22660. PMC5077201, FIGURE 6
Text mining of the figure suggests these Homo sapiens genes: TRAF6, TRAF2, TAB2, TAB1

Caption: A possible model of TIPE2 inhibition of activation of TAK1 signaling. When TLR, IL-1R, and TNFR are stimulated via binding with their specific ligands, TAK1 is activated through subsequent downstream molecular events in the TAK1 signaling pathway. This study demonstrates that TIPE2 (aa 101–140) interacts with TAK1 via binding to the internal kinase domain (aa 200–291) of TAK1. Consequently, formation of the TAK1-TAB1-TAB2 complex is inhibited, as are the subsequent phosphorylation and ubiquitination of TAK1. Therefore, the negative regulation by TIPE2 of TAK1 activation may contribute to suppression of TAK1-NF-κB-mediated inflammatory responses.
